Pathway: tricarboxylic acid cycle
Organism: Mesorhizobium japonicum (strain LMG 29417 / CECT 9101 / MAFF 303099) (Mesorhizobium loti (strain MAFF 303099))

Class: Carbohydrate metabolism

Sub-pathway: (S)-malate from fumarate
Step 1 of 1: Fumarate hydratase class II, gene fumC (mll8172), UniProt Q983U5, EC 4.2.1.2
  (S)-malate = fumarate + H2O [RHEA:12460]
  Location: Cytoplasm
  Evidence for the pathway: by sequence model

Sub-pathway: succinate from succinyl-CoA (ligase route)
Step 1 of 1: Succinate--CoA ligase [ADP-forming] subunit beta, gene sucC (mll4306), UniProt Q98EC5, EC 6.2.1.5
  succinyl-CoA + ADP + phosphate => succinate + ATP + CoA [RHEA:17661]
  succinyl-CoA + GDP + phosphate => GTP + succinate + CoA [RHEA:22120]
  Cofactors: Mg(2+)
  Function: Succinyl-CoA synthetase functions in the citric acid cycle (TCA), coupling the hydrolysis of succinyl-CoA to the synthesis of either ATP or GTP and thus represents the only step of substrate-level phosphorylation in the TCA. The beta subunit provides nucleotide specificity of the enzyme and binds the substrate succinate, while the binding sites for coenzyme A and phosphate are found in the alpha subunit.
  Evidence for the pathway: by sequence model
